Reaction: UDP-2-acetamido-2,3-dideoxy-3-{[(3R)-3-hydroxyhexadecanoyl]amino}-alpha-D-glucopyranose (MNXM1132948) + H2O (WATER) = UDP-3-N-[(3R)-3-hydroxyhexanoyl]-alpha-3-amino-3-deoxy-D-glucosamine (MNXM1132949) + acetate (MNXM26)
Mass and charge balanced.
Compounds:
- UDP-2-acetamido-2,3-dideoxy-3-{[(3R)-3-hydroxyhexadecanoyl]amino}-alpha-D-glucopyranose (MNXM1132948; metacycM:CPD2B4Q-11), C33H56N4O18P2, charge -2, SMILES CCCCCCCCCCCCC[C@@H](O)CC(=O)N[C@H]1[C@H](O)[C@@H](CO)O[C@H](OP(=O)([O-])OP(=O)([O-])OC[C@H]2O[C@@H](N3C=CC(=O)NC3=O)[C@H](O)[C@@H]2O)[C@@H]1NC(C)=O
- H2O (WATER; mnx:WATER), H2O, charge 0, SMILES [H]O[H]
- UDP-3-N-[(3R)-3-hydroxyhexanoyl]-alpha-3-amino-3-deoxy-D-glucosamine (MNXM1132949; metacycM:CPD2B4Q-12), C31H55N4O17P2, charge -1, SMILES CCCCCCCCCCCCC[C@@H](O)CC(=O)N[C@@H]1[C@@H]([NH3+])[C@@H](OP(=O)([O-])OP(=O)([O-])OC[C@H]2O[C@@H](N3C=CC(=O)NC3=O)[C@H](O)[C@@H]2O)O[C@H](CO)[C@H]1O
- acetate (MNXM26; chebi:30089), C2H3O2, charge -1, SMILES CC(=O)[O-]

The same reaction in each source database:
- MetaCyc: UDP-2-acetamido-2,3-dideoxy-3-{[(3R)-3-hydroxyhexadecanoyl]amino}-alpha-D-glucopyranose + H2O => UDP-3-N-[(3R)-3-hydroxyhexanoyl]-alpha-3-amino-3-deoxy-D-glucosamine + acetate

Names: UDP-3-O-acyl-N-acetylglucosamine deacetylase
EC numbers: 3.5.1.108 (UDP-3-O-acyl-N-acetylglucosamine deacetylase)
Source identifiers: MetaCyc RXN2B4Q-49
MetaNetX MNXR193960
